Glutamate Metabolism in Homo sapiens
Subsystem of Bordbar2011_TissueSpecific-Hepatocyte_MetabolicNetwork (BioModels MODEL1111070001), a genome-scale metabolic model of Homo sapiens. It holds 2 reactions and 5 genes.

1. 4-aminobutyrate transaminase, reversible (mitochondrial) (ABTArm), EC 2.6.1.19
   4-Aminobutanoate + 2-Oxoglutarate ⇌ L-Glutamate + Succinic semialdehyde  (mitochondrion)
   Genes: NM_020686.3 or NM_000663.2

2. carbamoyl-phosphate synthase (ammonia) (CBPSAm)
   2 ATP + CO2 + H2O + Ammonium → 2 ADP + Carbamoyl phosphate + 3 H+ + Phosphate  (mitochondrion)
   Genes: NM_001122633.1 or NM_001875.2 or NM_001122634.1

Genes: NM_020686.3, NM_000663.2, NM_001122633.1, NM_001875.2, NM_001122634.1